Reaction: cellotetraose (CHEBI:62974) + water (CHEBI:15377) => 2 cellobiose (CHEBI:17057)

Catalytic residues:
- Tyr193 (Tyr169 in PDB 1qk2 chain B, CATH 3.20.20.40): modifies pKa, steric role
- Arg198 (Arg174 in PDB 1qk2 chain B, CATH 3.20.20.40): electrostatic stabiliser
- Asp199 (Asp175 in PDB 1qk2 chain B, CATH 3.20.20.40): modifies pKa, proton shuttle (general acid/base), transition state stabiliser
- Asp245 (Asp221 in PDB 1qk2 chain B, CATH 3.20.20.40): proton shuttle (general acid/base)
- Asp425 (Asp401 in PDB 1qk2 chain B, CATH 3.20.20.40): electrostatic stabiliser
- Ser205 (Ser181 in PDB 1qk2 chain B, CATH 3.20.20.40): electrostatic stabiliser

Mechanism proposal 1 (rating 3 of 3): Asp175 abstracts a proton from the nucleophilic water in a Grotthus-type mechanism (i.e. via another water molecule). The nucleophilic hydroxide group then attacks the anomeric carbon to eliminate the leaving group, with concomitant abstraction of a proton from Asp221.
Step 1. 
References: (PMID:12676981); (PMID:20136145); (PMID:16185060); (PMID:8875646); (PMID:12188666); doi:10.1039/c6sc00571c; (PMID:19523117); (PMID:7857933); (PMID:8535779)

The enzyme is cellulose 1,4-beta-cellobiosidase (non-reducing end) (EC 3.2.1.91), M-CSA entry 440. Reference protein: cbh2 (P07987) of Trichoderma reesei (Filamentous fungus) (Hypocrea jecorina).
This enzyme belongs to Glycosidase family-6, more specifically the exoglucanase family, which requires polymer-chain ends for catalytic activity. It has an inverting mechanism (equatorial to axial conformation) and catalyses the hydrolysis of (1-->4)-beta-D-glucosidic linkages in cellulose and cellotetraose, releasing cellobiose from the non-reducing ends of the chains.
